ecrg4a (ZFIN:ZDB-GENE-050417-189)
GO-CAM causal activity model. Organism: Danio rerio.

Annotated activities:
- ecrg4a has no recorded molecular function [no data found: GO_REF:0000015]
- ecrg4a acts causally upstream of or within central nervous system development [mutant phenotype: PMID 21349154]
- ecrg4a acts causally upstream of or within regulation of cell population proliferation [mutant phenotype: PMID 21349154]